MNXR165183: reaction in the MetaNetX namespace

Reaction: a reduced flavin (MNXM728238) + O2 (MNXM735438) + purpurea glycoside A (MNXM819581) = an oxidized flavin (MNXM729100) + purpurea glycoside B (MNXM819583) + H2O (WATER)
Not balanced or not checked.
Compounds:
- a reduced flavin (MNXM728238; chebi:62787), C12H11N4O2*, charge 0, SMILES [*]N1C2=CC(C)=C(C)C=C2NC2=C1NC(=O)NC2=O
- O2 (MNXM735438; chebi:15379), O2, charge 0, SMILES O=O
- purpurea glycoside A (MNXM819581; metacycM:CPD-22610), C47H74O18, charge 0, SMILES C[C@H]1O[C@@H](O[C@H]2CC[C@@]3(C)[C@H](CC[C@@H]4[C@@H]3CC[C@]3(C)[C@@H](C5=CC(=O)OC5)CC[C@]43O)C2)C[C@H](O)[C@@H]1O[C@H]1C[C@H](O)[C@H](O[C@H]2C[C@H](O)[C@H](O[C@@H]3O[C@H](CO)[C@@H](O)[C@H](O)[C@H]3O)[C@@H](C)O2)[C@@H](C)O1
- an oxidized flavin (MNXM729100; chebi:60531), C12H8N4O2*, charge -1, SMILES [*]N1C2=CC(C)=C(C)C=C2N=C2C(=O)[N-]C(=O)N=C21
- purpurea glycoside B (MNXM819583; metacycM:CPD-22615), C47H74O19, charge 0, SMILES C[C@H]1O[C@@H](O[C@H]2CC[C@@]3(C)[C@H](CC[C@@H]4[C@@H]3CC[C@]3(C)[C@@H](C5=CC(=O)OC5)[C@@H](O)C[C@]43O)C2)C[C@H](O)[C@@H]1O[C@H]1C[C@H](O)[C@H](O[C@H]2C[C@H](O)[C@H](O[C@@H]3O[C@H](CO)[C@@H](O)[C@H](O)[C@H]3O)[C@@H](C)O2)[C@@H](C)O1
- H2O (WATER; mnx:WATER), H2O, charge 0, SMILES [H]O[H]
EC numbers: 1.14.14.M46

The same reaction in each source database:
- MetaCyc RXN-20975: purpurea glycoside A + a reduced [NADPH-hemoprotein reductase] + dioxygen => purpurea glycoside B + an oxidized [NADPH-hemoprotein reductase] + H2O
